BRM-SIN3A complex
Homo sapiens, CORUM

Components of the Sin3 complex cofractionate with BRM-associated complex.

Functions: DNA binding; nucleus; DNA topological change; negative regulation of DNA-templated transcription; chromosome organization
Purification: anti tag coimmunoprecipitation; cosedimentation through density gradient
Reference: PMID 11238380

Subunits (15):
- ACTL6A (actin like 6A): Actin-like protein 6A
- ARID1A (AT-rich interaction domain 1A): AT-rich interactive domain-containing protein 1A
- HDAC1 (histone deacetylase 1): Histone deacetylase 1
- HDAC2 (histone deacetylase 2): Histone deacetylase 2
- PRMT5 (protein arginine methyltransferase 5): Protein arginine N-methyltransferase 5
- RBBP4 (RB binding protein 4, chromatin remodeling factor): Histone-binding protein RBBP4
- SIN3A (SIN3 transcription regulator family member A): Paired amphipathic helix protein Sin3a
- SMARCA2 (SWI/SNF related BAF chromatin remodeling complex subunit ATPase 2): Probable global transcription activator SNF2L2
- SMARCB1 (SWI/SNF related BAF chromatin remodeling complex subunit B1): SWI/SNF-related matrix-associated actin-dependent regulator of chromatin subfamily B member 1
- SMARCC1 (SWI/SNF related BAF chromatin remodeling complex subunit C1): SWI/SNF complex subunit SMARCC1
- SMARCC2 (SWI/SNF related BAF chromatin remodeling complex subunit C2): SWI/SNF complex subunit SMARCC2
- SMARCD1 (SWI/SNF related BAF chromatin remodeling complex subunit D1): SWI/SNF-related matrix-associated actin-dependent regulator of chromatin subfamily D member 1
- SMARCD2 (SWI/SNF related BAF chromatin remodeling complex subunit D2): SWI/SNF-related matrix-associated actin-dependent regulator of chromatin subfamily D member 2
- SMARCD3 (SWI/SNF related BAF chromatin remodeling complex subunit D3): SWI/SNF-related matrix-associated actin-dependent regulator of chromatin subfamily D member 3
- SMARCE1 (SWI/SNF related BAF chromatin remodeling complex subunit E1): SWI/SNF-related matrix-associated actin-dependent regulator of chromatin subfamily E member 1
